Complex: NLGN1(+SSA+SSB) - NRXN1-beta(-SS4) complex
Organism: Rattus norvegicus
Complex Portal accession: CPX-4123
Also called: Neuroligin-1 - Neurexin-1-beta complex; Neuroligin-Neurexin complex; neurexin/neuroligin complex; Neurexin-Neuroligin complex; NLGN1-NRXN1beta complex
Assembly: Heterotetramer

A cell adhesion complex that forms at synaptic clefts and mediates trans-synaptic signaling. Composed by binding of the extracellular domains of two presynaptic neurexin proteins and two postsynaptic neuroligin proteins. Expression of both subunits is regulated by neuronal activity. Required for synaptic differentiation, maturation and maintenance, dendritic spine remodelling and axon arborisation. Possibly required for synapse formation. Mediates bidirectional synaptic signalling and coupling of presynaptic, Ca2+-dependent synaptic vesicle exocytosis (= neurotransmitter release) with postsynaptic neurotransmitter receptor recruitment. Acts as a molecular switch between excitatory and inhibitory synapses: this complex acts primarily, but not exclusively, on glutamatergic, excitatory synapses that mainly release neurotransmitters glutamate and aspartate. Mainly found in synaptic clefts of the central nervous system but also at neuromuscular junctions.

Properties: Heterotetramer composed of 2 neuroligin and 2 neurexin subunits. Each neurexin monomer binds to opposite sites of the central neuroligin dimer in a Ca2+-dependent manner. The effect of Ca2+ on the intermolecular binding is proposed to be allosteric as Ca2+ does not bind directly to neuroligin residues. The subunits bind to each other via the neuroligin ACHE domain and neurexin LNS domains (LNS6 of alpha-neurexins and sole LNS of beta-neurexins). In mammals, there are 3-5 neuroligin genes and 3 neurexin genes. Neuroligin 4 (= neuroligin X) and neuroligin Y have only been characterised in human, with little information available for neuroligin Y. Neuroligin 1 contains 2 splice sites (SSA & SSB), neuroligins 2 & 3 contain 1 splice site (SSA) and neuroligin 4/X probably contains no splice site. Each neurexin gene produces from independent promoters a longer alpha- and a shorter beta neurexin isoform. Alpha-neurexins contain 5 splice sites (SS1-SS5) and beta-neurexins contain 2 splice sites (SS4 & SS5) which leads to almost 4000 potential neurexin variants alone. The most common variants affecting binding and function are restricted to the presence or absence of neuroligin SSB (restricted to neuroligin 1) and neurexin SS4. These combinations are curated in this resource. N-glycosylation of neuroligin SSB (mainly on Asn303 [count based on NLGN1+SSA+SSB]) reduces binding to beta-neurexin SS4 and abolishes binding to alpha-neurexin SS4 as the intermolecular interfaces are proximal to these respective splice insertions.

Gene Ontology: calcium-dependent cell-cell adhesion via plasma membrane cell adhesion molecules (GO:0016339); synapse assembly (GO:0007416); protein complex involved in cell-cell adhesion (GO:0098635); cell-cell adhesion involved in synapse maturation (GO:0090125); positive regulation of synaptic transmission, glutamatergic (GO:0051968); positive regulation of neuromuscular synaptic transmission (GO:1900075); neuron cell-cell adhesion (GO:0007158); maintenance of synapse structure (GO:0099558); synapse maturation (GO:0060074); glutamatergic synapse (GO:0098978); neuromuscular junction (GO:0031594); positive regulation of neuron projection development (GO:0010976); neuron projection morphogenesis (GO:0048812); excitatory synapse (GO:0060076); neuron to neuron synapse (GO:0098984)

Components:
- calcium(2+) (CHEBI:29108), 2 copies
- Nlgn1 (Neuroligin-1, UniProt Q62765), 2 copies
- Nrxn1 (Neurexin-1-beta, UniProt Q63373-3), 2 copies

Evidence: physical interaction evidence used in manual assertion (ECO:0000353); intact:EBI-21446562
References: PMID 18084303, PMID 18006501, PMID 29504935, PMID 18093522, PMID 20510934, PMID 24083347, PMID 20543817, PMID 16242404, PMID 17582332